Organism: Oryza sativa

Steps in order:

1. alpha,alpha-trehalose-phosphate synthase (UDP-forming)
Reaction: G6P + UDP-Glc → UDP + αα-T6P + H+
Takes place in: cytosol
Enzyme or catalyst: alpha,alpha-trehalose-phosphate synthase (UDP-forming), alpha,alpha-trehalose-phosphate synthase (UDP-forming) activity (EC 2.4.1.15)
Trehalose 6 phosphate acts as a specific signal of sucrose status of the plant, and via a homeostatic mechanism controls the level of sucrose in plant cells, and consequently regulate starch biosynthesis and degradation. In growth and development, trehalose plays an important role in the transition from vegetative to reporoductive status. Other roles of trehalose varies from, interaction with SnRKs, and plant microbe interactions to stomatal conductance and abiotic stress tolerance.
Where:
  G6P = alpha-D-glucose 6-phosphate(2-)
  UDP-Glc = UDP-alpha-D-glucose(2-)
  αα-T6P = alpha,alpha-trehalose 6-phosphate
  alpha,alpha-trehalose-phosphate synthase (UDP-forming) = any of trehalose-6-phosphate synthase (LOC_OS03G12360.1), trehalose synthase (LOC_OS09G23350.1) (OsI_31278), trehalose-6-phosphate synthase (LOC_OS05G44210.1), trehalose-6-phosphate synthase (LOC_OS09G20990.1), trehalose-6-phosphate synthase (LOC_OS02G54820.1), trehalose-6-phosphate synthase (LOC_OS09G25890.1) (Os09g0427800), trehalose phosphatase (LOC_OS12G32130.1), trehalose phosphatase (LOC_OS05G03810.1) (OsJ_16991)
Evidence (PubMed): 24645920
Next: step 2

2. Trehalose-phosphatase
Reaction: αα-T6P + H2O → alpha,alpha'-trehalose + Pi
Takes place in: cytosol
Enzyme or catalyst: trehalose-phosphatase (LOC_Os10g40550) (TPP2), trehalose-phosphatase activity (EC 3.1.3.12)

Members (8): LOC_Os02g54820, LOC_Os03g12360, LOC_Os05g44210, LOC_Os09g20990, LOC_Os12g32130, Os09g0427800, OsJ_16991, TPP2
Oryza sativa Indica Group genes: OsI_31278

These steps make up the pathway: Trehalose biosynthesis I
Plant Reactome R-OSA-1119516; GO: trehalose biosynthetic process (GO:0005992)

Parent pathway: Carbohydrate metabolism

Data source: RiceCyc